Methionine metabolism
Glutathione Redox Control of Asthma: From Molecular Mechanisms to Therapeutic Opportunities. Anne M. Fitzpatrick, et al. Antioxid Redox Signal. 2012 Jul 15;17(2):375-408. PMC3353819, F3

Methionine metabolism. Methionine is metabolized to homocysteine, which is either (i) methylated back to methionine through the remethylation pathway or (ii) converted to cysteine through the trans-sulfuration pathway. The cysteine that is formed may be used for protein synthesis or formation of glutathione.
